MNXR207168: reaction in the MetaNetX namespace

Reaction: NADPH-redox-potential (MNXM1581369) + NADP(+) (MNXM5) = NADPH (MNXM738702)
Not balanced or not checked.

The same reaction in each source database:
- VMH r1325: Nicotinamide adenine dinucleotide phosphate - reduced => Nicotinamide adenine dinucleotide phosphate + HC02113
- VMH r1326: Nicotinamide adenine dinucleotide phosphate - reduced => Nicotinamide adenine dinucleotide phosphate + HC02113
- VMH r1327: Nicotinamide adenine dinucleotide phosphate - reduced => Nicotinamide adenine dinucleotide phosphate + HC02113
- VMH r1328: Nicotinamide adenine dinucleotide phosphate - reduced => Nicotinamide adenine dinucleotide phosphate + HC02113
